Reaction: Poly-A-Tails (MNXM728308) + H2O (WATER) = Oligonucleotides (MNXM741502)
Not balanced or not checked.

The same reaction in each source database:
- ModelSEED: H2O + Poly-A-Tails = Oligonucleotides

Names: poly(A)-specific ribonuclease; 3.1.26.6-RXN.c; endoribonuclease IV; ribonuclease IV
EC numbers: 3.1.26.6 (ribonuclease IV)
Source identifiers: ModelSEED rxn17836
MetaNetX MNXR174272
